Systemic benefits of SGLT-2 inhibitors beyond renal protection
Application of SGLT-2 inhibitors in non-diabetic CKD: mechanisms, efficacy, and safety. Bing Zhang, et al. Front Med (Lausanne). 2025;12(NA). PMC12259609, F3

Systemic benefits of SGLT-2 inhibitors beyond renal protection. This figure depicts the broader therapeutic effects of SGLT-2 inhibitors through four main pathways: renal protective effects, cardiovascular effects, metabolic effects, and other systemic effects. The renal protective effects include reduced proteinuria and delayed renal function deterioration. Cardiovascular benefits encompass reduced cardiac hypertrophy, improved cardiac fibrosis, and lowered blood pressure. Metabolic effects include promoting fatty acid oxidation, increasing ketone body production, promoting glucose excretion, and weight control. Additional systemic effects include weight control, enhanced fatty acid oxidation, improved electrolyte balance, and antioxidation properties. The spiral design emphasizes the interconnected nature of these therapeutic benefits
